ModelSEED biochemistry: compounds

palmitelaidate (cpd45930): formula C16H29O2, charge -1, mass 253.404; SMILES CCCCCC/C=C/CCCCCCCC(=O)[O-]; InChIKey SECPZKHBENQXJG-BQYQJAHWSA-M; synonyms (9E)-hexadec-9-enoate; (9E)-hexadecenoic acid; (E)-hexadec-9-enoate; (E)-hexadec-9-enoic acid; palmitelaidic acid; trans-9-hexadecenoate; trans-9-hexadecenoic acid; MetaCyc CPD-22676; reaction: Palmitoleic acid <=> palmitelaidate (rxn60011)
isopropyl 4-ethyl-5-methyl-2-pentafluorobenzamidothiophene-3-carboxylate (cpd45931): formula C18H16F5NO3S, charge 0, mass 421.381; SMILES CCc1c(C)sc(NC(=O)c2c(F)c(F)c(F)c(F)c2F)c1C(=O)OC(C)C; InChIKey XNOKLPXZAUHFKU-UHFFFAOYSA-N; synonyms TP626; MetaCyc CPD-25913
9-decynoate (cpd45932): formula C10H15O2, charge -1, mass 167.227; SMILES C#CCCCCCCCC(=O)[O-]; InChIKey KHOZXYSECXUORA-UHFFFAOYSA-M; MetaCyc CPD-23303
(17Z)-hexacosenoate (cpd45933): formula C26H49O2, charge -1, mass 393.672; SMILES CCCCCCCC/C=C\CCCCCCCCCCCCCCCC(=O)[O-]; InChIKey RQIDQEBURXNDKG-KTKRTIGZSA-M; synonyms (17Z)-hexacosen-15-oate; (Z)-hexacos-17-enoate; cis-17-hexacosenoate; ximenate; ximenic acid; MetaCyc CPD-22047
thiophene (cpd45934): formula C4H4S, charge 0, mass 84.136; SMILES c1ccsc1; InChIKey YTPLMLYBLZKORZ-UHFFFAOYSA-N; synonyms thiofuran; thiophen; MetaCyc CPD-25910
9,10-epoxy-12-oxododecanoate (cpd45942): formula C12H19O4, charge -1, mass 227.28; SMILES O=CCC1OC1CCCCCCCC(=O)[O-]; InChIKey AZDFNKCFWMIGBN-UHFFFAOYSA-M; synonyms 9,10-epoxy-12-oxododecanoic acid; MetaCyc CPD-25935; reaction: 12-Oxo-9(Z)-dodecenoic acid + 9-hydroperoxytraumatin => 9-hydroxy traumatin + 9,10-epoxy-12-oxododecanoate (rxn59067)
(9E,15E)-octadeca-9,15-dienoate (cpd45944): formula C18H31O2, charge -1, mass 279.442; SMILES CC/C=C/CCCC/C=C/CCCCCCCC(=O)[O-]; InChIKey AWGFYZFANDHELM-SCPMJEMWSA-M; synonyms (9E,15E)-octadeca-9,15-dienoic acid; 9,15-octadecadienoic acid (ambiguous); cis-9,cis-15-octadecadienoic acid; mangiferate; mangiferic acid; MetaCyc CPD-25524
glucoraphenin (cpd45945): formula C12H20NO10S3, charge -1, mass 434.471; SMILES CS(=O)/C=C/CC/C(=N/OS(=O)(=O)[O-])S[C@@H]1O[C@H](CO)[C@@H](O)[C@H](O)[C@H]1O; InChIKey ZFLXCZJBYSPSKU-MUXZQFKVSA-M; synonyms 4-methylsulfinyl-3-butenylglucosinolate; 4-methylsulfinylbut-3-enylglucosinolate; MetaCyc CPD-25259
molnupiravir (cpd45946): formula C13H19N3O7, charge 0, mass 329.309; SMILES CC(C)C(=O)OC[C@H]1O[C@@H](n2ccc(=NO)[nH]c2=O)[C@H](O)[C@@H]1O; InChIKey HTNPEHXGEKVIHG-QCNRFFRDSA-N; synonyms EIDD 2801; MK-4482; N-hydroxy-5'-O-(2-methylpropanoyl)-3,4-dihydrocytidine; MetaCyc CPD-24896; reaction: H2O + molnupiravir <=> H+ + Isobutyrate + N4-hydroxycytidine (rxn59710)
N4-hydroxycytidine (cpd45947): formula C9H13N3O6, charge 0, mass 259.218; SMILES O=c1[nH]c(=NO)ccn1[C@@H]1O[C@H](CO)[C@@H](O)[C@H]1O; InChIKey XCUAIINAJCDIPM-XVFCMESISA-N; synonyms 4-N-hydroxycytidine; 4-oxime uridine; EIDD 1931; N-hydroxy-3,4-dihydrocytidine; MetaCyc CPD-24897; reaction: H2O + molnupiravir <=> H+ + Isobutyrate + N4-hydroxycytidine (rxn59710)
trans-EKODE-(E)-Ib (cpd45949): formula C18H29O4, charge -1, mass 309.425; SMILES CCCCCC1OC1/C=C/C(=O)CCCCCCCC(=O)[O-]; InChIKey RCMABBHQYMBYKV-BUHFOSPRSA-M; synonyms 12(13)Ep-9-KODE; 9-oxo-12,13-epoxy-10-octadecenoate; EPOODA; trans-12,13-epoxy-11-oxo-trans-9-octadecenoate; MetaCyc CPD-24675; reaction: Linoleate => trans-EKODE-(E)-Ib (rxn59453)
brassidate (cpd45951): formula C22H41O2, charge -1, mass 337.565; SMILES CCCCCCCC/C=C/CCCCCCCCCCCC(=O)[O-]; InChIKey DPUOLQHDNGRHBS-MDZDMXLPSA-M; synonyms (13E)-docos-13-enoate; (13E)-docosenoate; trans-brassidic acid; brassidic acid; trans-delta13-docosenoate; MetaCyc CPD-24742
30-hydroxyrifamycin W (cpd45952): formula C35H44NO12, charge -1, mass 671.74; SMILES C/C1=C\[C@H](CO)[C@H](O)[C@@H](C)[C@@H](O)[C@H](C)[C@H](O)[C@H](C)[C@@H](O)[C@@H](C)/C=C/C=C(/CO)C(=O)NC2=CC(=O)c3c(c([O-])c(C)c(O)c3C2=O)C1=O; InChIKey IAOQDOADNPZWMS-BQGKYDTKSA-M; MetaCyc CPD-21943
(5beta)-bufadienolide (cpd45953): formula C24H34O2, charge 0, mass 354.531; SMILES C[C@]12CCCC[C@H]1CC[C@H]1[C@H]3CC[C@H](c4ccc(=O)oc4)[C@@]3(C)CC[C@@H]12; InChIKey YBPMPRDOWHIVNA-JTSGVHQASA-N; synonyms (5beta)-bufa-20,22-dienolide; MetaCyc CPD-22594
polytheonamide A/B (cpd45954): formula C219H375N60O72S, charge -1, mass 5032.79; SMILES CC[C@H](C)[C@H](NC(=O)[C@@H](CC(=O)NC)NC(=O)CNC(=O)[C@H](NC(=O)[C@@H](NC(=O)[C@H](NC(=O)[C@@H](NC(=O)[C@@H](CC(=O)NC)NC(=O)CNC(=O)CNC(=O)[C@H](C)NC(=O)[C@H](NC(=O)[C@@H](NC(=O)[C@@H](CC(=O)NC)NC(=O)[C@@H](NC(=O)CNC(=O)[C@H](C)NC(=O)CNC(=O)[C@@H](NC(=O)[C@@H](CC(=O)NC)NC(=O)[C@H](C)NC(=O)[C@H](NC(=O)[C@H](C)NC(=O)CNC(=O)[C@H](C)NC(=O)[C@H](NC(=O)[C@@H](NC(=O)[C@@H](C)NC(=O)[C@@H](NC(=O)[C@H](NC(=O)[C@@H](NC(=O)CNC(=O)[C@@H](NC(=O)CNC(=O)C(=O)CCC(C)(C)C)C(C)(C)CC)C(C)(C)C)C(C)(C)C)C(C)(C)C)C(C)(C)C)C(C)(C)C)C(C)(C)C)C(C)(C)O)C(C)(C)C)[C@@H](C)CC(N)=O)C(C)(C)O)[C@@H](C)CC)[C@@H](O)C(=O)NC)C(C)(C)C)C(C)(C)O)C(=O)N[C@H](CC(=O)NC)C(=O)N[C@H](C(=O)N[C@@H](C(=O)N[C@@H](C)C(=O)N[C@H](CC(=O)NC)C(=O)N[C@H](C(=O)N[C@H](CO)C(=O)N[C@H](C(=O)N[C@H](CC(N)=O)C(=O)N[C@H](C(=O)N[C@H](CC(N)=O)C(=O)N[C@@H](CCC(N)=O)C(=O)N[C@@H](C(=O)N[C@H](C(=O)[O-])[C@@H](C)O)[C@@H](C)O)C(C)(C)C[S@@](C)=O)C(C)C)C(C)C)[C@@H](O)C(=O)NC)C(C)C; InChIKey RGFCRAHTPKNZJI-QMBUVTTKSA-M; synonyms polytheonamide A; polytheonamide B; MetaCyc MONOMER-124152
glucoerysolin (cpd45955): formula C12H22NO11S3, charge -1, mass 452.486; SMILES CS(=O)(=O)CCCC/C(=N/OS(=O)(=O)[O-])S[C@@H]1O[C@H](CO)[C@@H](O)[C@H](O)[C@H]1O; InChIKey WJMGSLJQEIYHOF-AHMUMSBHSA-M; synonyms 1-S-[5-(methylsulfonyl)-N-(sulfonatooxy)pentanimidoyl]-1-thio-beta-D-glucopyranose; 4-methylsulfonylbutyl glucosinolate; MetaCyc CPD-25257
theopederin H (cpd45956): formula C31H46NO11, charge -1, mass 608.704; SMILES C=C1C[C@](OC)([C@H](O)C(=O)N[C@H]2OCO[C@H]3[C@H]2O[C@H](CC(=O)CCC/C=C/C=C/C(=O)[O-])C(C)(C)[C@@H]3OC)O[C@H](C)[C@@H]1C; InChIKey GSZPCYDVSQSFCR-MORDQCKUSA-M; MetaCyc CPD-22199
theopederin C (cpd45957): formula C27H43NO10, charge 0, mass 541.637; SMILES C=C1C[C@](OC)([C@H](O)C(=O)N[C@H]2OCO[C@H]3[C@H]2O[C@H](C[C@H]2CCCC(=O)O2)C(C)(C)[C@@H]3OC)O[C@H](C)[C@@H]1C; InChIKey YEOHBVHDIRWTMZ-UGJMJYKZSA-N; MetaCyc CPD-22180
theopederin D (cpd45958): formula C26H41NO10, charge 0, mass 527.611; SMILES C=C1C[C@](OC)([C@H](O)C(=O)N[C@H]2OCO[C@H]3[C@H]2O[C@H](C[C@H]2CCC(=O)O2)C(C)(C)[C@@H]3OC)O[C@H](C)[C@@H]1C; InChIKey QLDOXRUFJHMOHG-TUKKCKGYSA-N; MetaCyc CPD-22196
onnamide F (cpd45959): formula C31H50NO10, charge -1, mass 596.737; SMILES C=C1C[C@](OC)([C@H](O)C(=O)N[C@@H](OC)[C@@H]2C[C@@H](OC)C(C)(C)[C@@H](C[C@H](O)CCC/C=C/C=C/C(=O)[O-])O2)O[C@H](C)[C@@H]1C; InChIKey DOERNKDPZZWHPM-QTDQEMFMSA-M; MetaCyc CPD-22214
mycalamide D (cpd45960): formula C23H39NO10, charge 0, mass 489.562; SMILES C=C1C[C@](OC)([C@H](O)C(=O)N[C@H]2OCO[C@H]3[C@H]2O[C@H](C[C@H](O)CO)C(C)(C)[C@@H]3O)O[C@H](C)[C@@H]1C; InChIKey MPSRCJWTLGCJFM-GBFCGSDTSA-N; MetaCyc CPD-22192
onnamide D (cpd45961): formula C39H65N5O11, charge 0, mass 779.969; SMILES C=C1C[C@](OC)([C@H](O)C(=O)N[C@@H](OC)[C@@H]2C[C@@H](OC)C(C)(C)[C@@H](C[C@H](O)CCC/C=C/C=C/C=C/C(=O)N[C@@H](CCCNC(N)=[NH2+])C(=O)[O-])O2)O[C@H](C)[C@@H]1C; InChIKey ZQCDNFWZISLSIM-PDMVNZJUSA-N; MetaCyc CPD-22211
irciniastatin B (cpd45962): formula C31H45NO11, charge 0, mass 607.697; SMILES C=C(C)C[C@H](OC)[C@H](O)C(=O)N[C@@H](OC)[C@@H]1CC(=O)C(C)(C)[C@@H](C[C@H](O)[C@@H](C)[C@H]2Cc3c(C)c(O)cc(O)c3C(=O)O2)O1; InChIKey MSZITYUGWBXQOC-BTSGJVQSSA-N; MetaCyc CPD-22188
theopederin L (cpd45963): formula C31H46NO11, charge -1, mass 608.704; SMILES C=C1C[C@](OC)([C@H](O)C(=O)N[C@H]2OCO[C@H]3[C@H]2O[C@H](C[C@H](O)/C=C/C/C=C/C=C/C(=O)[O-])C(C)(C)[C@@H]3OC)O[C@H](C)[C@@H]1C; InChIKey LMFMOBJDPHWCJT-PAVAIJQVSA-M; MetaCyc CPD-22203
diaphorin (cpd45964): formula C22H39NO9, charge 0, mass 461.551; SMILES C=C1C[C@](OC)([C@H](O)C(=O)N[C@@H](O)[C@@H]2C[C@@H](O)C(C)(C)[C@@H](C[C@H](O)CO)O2)O[C@H](C)[C@@H]1C; InChIKey VAHWJODAAILOLJ-FJWSZNLPSA-N; MetaCyc CPD-22185
theopederin I (cpd45965): formula C33H50NO11, charge -1, mass 636.758; SMILES C=C1C[C@](OC)([C@H](O)C(=O)N[C@H]2OCO[C@H]3[C@H]2O[C@H](C[C@H](O)CCC/C=C/C=C/C=C/C(=O)[O-])C(C)(C)[C@@H]3OC)O[C@H](C)[C@@H]1C; InChIKey YHLFCZDARSKZMF-KDCVIZGGSA-M; MetaCyc CPD-22200
theopederin F (cpd45967): formula C27H47NO10, charge 0, mass 545.669; SMILES C=C1C[C@](OC)([C@H](O)C(=O)N[C@H]2OCO[C@H]3[C@H]2O[C@H](C[C@H](O)CCCCO)C(C)(C)[C@@H]3OC)O[C@H](C)[C@@H]1C; InChIKey AHTAOAFUYYVTGB-JANQJJKJSA-N; MetaCyc CPD-22197
theopederin E (cpd45968): formula C22H37NO9, charge 0, mass 459.536; SMILES C=C1C[C@](OC)([C@H](O)C(=O)N[C@H]2OCO[C@H]3[C@H]2O[C@H](CO)C(C)(C)[C@@H]3OC)O[C@H](C)[C@@H]1C; InChIKey OBDAALQFQJRDKI-MTWQOCFNSA-N; MetaCyc CPD-22193
onnamide E (cpd45969): formula C37H61N5O10, charge 0, mass 735.916; SMILES C=C1C[C@](OC)([C@H](O)C(=O)NC[C@@H]2C[C@H](O)C(C)(C)[C@@H](C[C@H](O)CCC/C=C/C=C/C=C/C(=O)N[C@@H](CCCNC(N)=[NH2+])C(=O)[O-])O2)O[C@H](C)[C@@H]1C; InChIKey SCSOGTFLRGRNKB-ONWQKTSHSA-N; MetaCyc CPD-22212
mycalamide B (cpd45970): formula C25H43NO10, charge 0, mass 517.615; SMILES C=C1C[C@](OC)([C@H](O)C(=O)N[C@H]2OCO[C@H]3[C@H]2O[C@H](C[C@@H](CO)OC)C(C)(C)[C@@H]3OC)O[C@H](C)[C@@H]1C; InChIKey AAABMNXUOFPYQK-DJKHTABZSA-N; MetaCyc CPD-22190
onnamide B (cpd45971): formula C37H61N5O12, charge 0, mass 767.915; SMILES C=C1C[C@](OC)([C@H](O)C(=O)N[C@H]2OCO[C@H]3[C@@H]2O[C@H](C[C@H](O)CCC/C=C/C=C/C(=O)N[C@@H](CCCNC(N)=[NH2+])C(=O)[O-])C(C)(C)[C@@H]3OC)O[C@H](C)[C@@H]1C; InChIKey AXVYUJOZRMCOOU-KRDBYCOVSA-N; MetaCyc CPD-22206
compound 1 (cpd45972): formula C24H43NO9, charge 0, mass 489.605; SMILES C=C1C[C@](OC)([C@H](O)C(=O)N[C@@H](OC)[C@@H]2C[C@@H](O)C(C)(C)[C@@H](C[C@@H](CO)OC)O2)O[C@H](C)[C@@H]1C; InChIKey RYMNJJUXEZDWPS-FQZCGRDXSA-N; MetaCyc CPD-22186
theopederin J (cpd45973): formula C33H52NO11, charge -1, mass 638.774; SMILES C=C1C[C@](OC)([C@H](O)C(=O)N[C@H]2OCO[C@H]3[C@H]2O[C@H](C[C@H](O)CCCCC/C=C/C=C/C(=O)[O-])C(C)(C)[C@@H]3OC)O[C@H](C)[C@@H]1C; InChIKey GPXPURZFBZDABC-ATXVUWGDSA-M; MetaCyc CPD-22201
theopederin G (cpd45975): formula C31H48NO11, charge -1, mass 610.72; SMILES C=C1C[C@](OC)([C@H](O)C(=O)N[C@H]2OCO[C@H]3[C@H]2O[C@H](C[C@H](O)CCC/C=C/C=C/C(=O)[O-])C(C)(C)[C@@H]3OC)O[C@H](C)[C@@H]1C; InChIKey GOTSPIQWNXNTJN-DBDVOEHXSA-M; MetaCyc CPD-22198
theopederin A (cpd45976): formula C27H45NO10, charge 0, mass 543.653; SMILES C=C1C[C@](OC)([C@H](O)C(=O)N[C@H]2OCO[C@H]3[C@H]2O[C@H](C[C@H]2CCCC(O)O2)C(C)(C)[C@@H]3OC)O[C@H](C)[C@@H]1C; InChIKey KRUGJXMIOXHJEU-VVYDIQHDSA-N; MetaCyc CPD-22194
b-HEP-x:x (cpd45977): synonyms D,D-Hep; MetaCyc B-HEP-X:X
pseudoonnamide A (cpd45978): formula C38H61N5O12, charge 0, mass 779.926; SMILES C=C1C[C@](O)([C@H](O)C(=O)N[C@H]2OCO[C@H]3[C@@H]2O[C@H](C[C@H](O)CCC/C=C/C=C/C=C/C(=O)N[C@@H](CCCNC(N)=[NH2+])C(=O)[O-])C(C)(C)[C@@H]3OC)O[C@H](C)[C@@H]1C; InChIKey XXPKXSKJNMBYRZ-CNPVEUJNSA-N; MetaCyc CPD-22213
a-HEP-x:x (cpd45979): synonyms L,D-Hep; MetaCyc A-HEP-X:X
b-HEP-x:x (cpd45980): synonyms beta-dHep; MetaCyc B-HEP-X:X_0:D
mycalamide C (cpd45981): formula C20H35NO8, charge 0, mass 417.498; SMILES C=C1C[C@](OC)([C@H](O)C(=O)NC[C@H]2O[C@H](CO)C(C)(C)[C@H](O)[C@H]2O)O[C@H](C)[C@@H]1C; InChIKey DCZMMILMODFEMS-AUYDAGNDSA-N; MetaCyc CPD-22191
onnamide C (cpd45982): formula C39H61N5O14, charge 0, mass 823.936; SMILES C=C1C[C@](OC)([C@H](O)C(=O)N[C@H]2OCO[C@H]3[C@@H]2O[C@H](C[C@H]2CC[C@H](O)C(C(=O)/C=C/C=C/C(=O)N[C@@H](CCCNC(N)=[NH2+])C(=O)[O-])O2)C(C)(C)[C@@H]3OC)O[C@H](C)[C@@H]1C; InChIKey VDRCSBQXNGQNBW-BQGVFEKPSA-N; MetaCyc CPD-22210
psymberin (cpd45983): formula C31H47NO11, charge 0, mass 609.712; SMILES C=C(C)C[C@H](OC)[C@H](O)C(=O)N[C@@H](OC)[C@@H]1C[C@@H](O)C(C)(C)[C@@H](C[C@H](O)[C@@H](C)[C@H]2Cc3c(C)c(O)cc(O)c3C(=O)O2)O1; InChIKey BNNIEBYABSNREN-CYRUSRGFSA-N; synonyms irciniastatin A; MetaCyc CPD-22187
GLYCO-CT-PYR (cpd45984): synonyms Pyr; MetaCyc GLYCO-CT-PYR
theopederin K (cpd45985): formula C32H48NO11, charge -1, mass 622.731; SMILES C=C1C[C@](OC)([C@H](O)C(=O)N[C@H]2OCO[C@H]3[C@H]2O[C@H](C[C@@H](/C=C/C/C=C/C=C/C(=O)[O-])OC)C(C)(C)[C@@H]3OC)O[C@H](C)[C@@H]1C; InChIKey PSOMSXIQCPHRCJ-HIXQHMBUSA-M; MetaCyc CPD-22202